Carbamoyl-phosphate synthase arginine-specific small chain (CPA1, YOR303W, UniProt P07258); also called CPS-A, Arginine-specific carbamoyl-phosphate synthetase, glutamine chain

Organism: Saccharomyces cerevisiae S288C
EC: 6.3.5.5
Location: Cytoplasm
General function: Involved in catalytic activity
Specific function: 2 ATP + L-glutamine + HCO(3)(-) + H(2)O = 2 ADP + phosphate + L-glutamate + carbamoyl phosphate

Pathways:
Pyrimidine metabolism (PW002469); Alanine, aspartate and glutamate metabolism (ec00250); Pyrimidine metabolism (ec00240)

Metabolites:
L-Glutamine; Carbamoylphosphate; Adenosine triphosphate; L-Glutamic acid; Carbonic acid; phosphate; ADP

Gene Ontology:
Function: carbamoyl-phosphate synthase activity; catalytic activity; ligase activity; ligase activity, forming carbon-nitrogen bonds
Process: cellular amino acid and derivative metabolic process; cellular amino acid metabolic process; glutamine family amino acid metabolic process; glutamine metabolic process; metabolic process; nitrogen compound metabolic process; cellular metabolic process

References:
PMID 3881260, PMID 6086650, PMID 9153758, PMID 9169874, PMID 3555844, PMID 14562106